# Loss of NKX3-1 to PI3K signaling pathway
KEGG network element N00082, Homo sapiens
Type: Variant

[Definition]
NKX3-1* // AKT -| BAD

[Steps]
1. NKX3-1* has lost its interaction with AKT (AKT1, AKT2, AKT3).
2. AKT inhibits BAD.

[Variants]
  4824v1 (NKX3-1*)  NKX3-1 loss

[Genes]
  NKX3-1; NK3 homeobox 1 (GeneID 4824)
  AKT1; AKT serine/threonine kinase 1 (GeneID 207)
  AKT2; AKT serine/threonine kinase 2 (GeneID 208)
  AKT3; AKT serine/threonine kinase 3 (GeneID 10000)
  BAD; BCL2 associated agonist of cell death (GeneID 572)

[Network maps]
  Prostate cancer (nt06272)
  PI3K signaling (cancer) (nt06214)

[Pathways]
  Prostate cancer (hsa05215)

[Diseases]
  Prostate cancer (H00024)

[References]
  Nelson WG et al. Prostate cancer. N Engl J Med 349:366-81 (2003) doi:10.1056/NEJMra021562
  Kim MJ et al. Cooperativity of Nkx3.1 and Pten loss of function in a mouse model of prostate carcinogenesis. Proc Natl Acad Sci U S A 99:2884-9 (2002) doi:10.1073/pnas.042688999
